Relations of Homo sapiens TK2 in Recon X, through Pathway Commons
Pathway Commons derived these pairs by rule from the database's reactions. Any PMIDs belong to those reactions, and may not test the pair.

TK2 catalyses a step that follows the step catalysed by CDA [PMID 7923172, 8001985, 8422236, 9342341, 9989599, 12535661 and 2 more]; DUT [PMID 8631816, 9070952, 11812127, 12799180]; NME4 [PMID 9099850, 11812127]; NT5M [PMID 10899995, 11812127]; PNP [PMID 6087295, 9305963, 9342341, 11278417, 12535661, 12849978]; SLC25A19 [PMID 11226231, 11812127]; SLC28A3 [PMID 12856181]; SLC29A1 [PMID 9342341, 9693094, 10722669, 12535661, 12838422, 14607828]; SLC29A2 [PMID 9693094, 10722669, 12838422]; SLC29A3 [PMID 2925670, 12838422, 15701636]; TYMP [PMID 718961, 7028324, 9693094]; UPP2 [PMID 6087295, 9305963, 9342341, 11278417, 12535661, 12849978].
TK2 catalyses a step that precedes the step catalysed by DCTD [PMID 7642519, 7685356, 9342341, 12535661]; DTYMK [PMID 8024690, 9989599]; NME4 [PMID 9099850, 11812127]; NT5M [PMID 10899995, 11812127]; SLC25A19 [PMID 11226231, 11812127]; TYMS [PMID 2243092, 2656695, 9342341, 9989599, 12535661, 14967037].
TK2 controls consumption of 2'-deoxyuridine [PMID 1063125, 1597187, 2026611, 9342341, 9989599, 11812127 and 1 more]; dGDP(3-) [PMID 11812127]; dGTP [PMID 11812127]; dUMP(2-) [PMID 11812127]; thymidine [PMID 1063125, 1597187, 2026611, 9342341, 9989599, 12535661].
TK2 controls production of 2'-deoxyuridine [PMID 11812127]; dGDP(3-) [PMID 11812127]; dGTP [PMID 11812127]; dTMP [PMID 9342341, 12535661]; dUMP(2-) [PMID 1063125, 1597187, 2026611, 9342341, 9989599, 11812127 and 1 more].